iECs_1301: Valine, Leucine, and Isoleucine Metabolism
Organism: Escherichia coli O157:H7 str. Sakai
16 reactions and 15 genes.

reaction | equation | compartment | EC | gene rule | PMID
DHAD1: Dihydroxy-acid dehydratase (2,3-dihydroxy-3-methylbutanoate) | (R)-2,3-Dihydroxy-3-methylbutanoate => 3-Methyl-2-oxobutanoate + H2O | cytosol | 4.2.1.9 | ECs4705 | -
IPPS: 2-isopropylmalate synthase | 3-Methyl-2-oxobutanoate + Acetyl-CoA + H2O => 3-Carboxy-3-hydroxy-4-methylpentanoate + Coenzyme A + H+ | cytosol | 2.3.3.13 | ECs0078 | -
IPPMIb: 2-isopropylmalate hydratase | 2-Isopropylmaleate + H2O <=> 3-Carboxy-3-hydroxy-4-methylpentanoate | cytosol | 4.2.1.33 | ECs0075 and ECs0076 | -
VALTA: Valine transaminase | 2-Oxoglutarate + L-Valine <=> 3-Methyl-2-oxobutanoate + L-Glutamate | cytosol | 2.6.1.42, 2.6.1.6 | ECs4704 | -
VPAMTr_copy1: Valine-pyruvate aminotransferase | 3-Methyl-2-oxobutanoate + L-Alanine <=> Pyruvate + L-Valine | cytosol | 2.6.1.66 | ECs4455 | -
ACHBS: 2-aceto-2-hydroxybutanoate synthase | 2-Oxobutanoate + H+ + Pyruvate => (S)-2-Aceto-2-hydroxybutanoate + CO2 | cytosol | 2.2.1.6 | (ECs4611 and ECs4612) or (ECs0081 and ECs0082) | -
KARA2: Ketol-acid reductoisomerase (2-Acetolactate) | (S)-2-Aceto-2-hydroxybutanoate + H+ + Nicotinamide adenine dinucleotide phosphate - reduced <=> (R)-2,3-Dihydroxy-3-methylpentanoate + Nicotinamide adenine dinucleotide phosphate | cytosol | 1.1.1.86 | ECs4708 | -
DHAD2: Dihydroxy-acid dehydratase (2,3-dihydroxy-3-methylpentanoate) | (R)-2,3-Dihydroxy-3-methylpentanoate => (S)-3-Methyl-2-oxopentanoate + H2O | cytosol | 4.2.1.9 | ECs4705 | -
ILETA: Isoleucine transaminase | 2-Oxoglutarate + L-Isoleucine <=> (S)-3-Methyl-2-oxopentanoate + L-Glutamate | cytosol | 2.6.1.42 | ECs4704 | -
LEUTAi: Leucine transaminase (irreversible) | 4-Methyl-2-oxopentanoate + L-Glutamate => 2-Oxoglutarate + L-Leucine | cytosol | 2.6.1.42, 2.6.1.6, 2.6.1.67 | ECs4704 or ECs5036 | -
ACLS: Acetolactate synthase | H+ + 2 Pyruvate => (S)-2-Acetolactate + CO2 | cytosol | 2.2.1.6 | (ECs4611 and ECs4612) or (ECs0081 and ECs0082) | -
KARA1: Ketol-acid reductoisomerase (2,3-dihydroxy-3-methylbutanoate) | (R)-2,3-Dihydroxy-3-methylbutanoate + Nicotinamide adenine dinucleotide phosphate <=> (S)-2-Acetolactate + H+ + Nicotinamide adenine dinucleotide phosphate - reduced | cytosol | 1.1.1.86, 1.1.1.383 | ECs4708 | -
IPMD: 3-isopropylmalate dehydrogenase | 3-Carboxy-2-hydroxy-4-methylpentanoate + Nicotinamide adenine dinucleotide => 3-Carboxy-4-methyl-2-oxopentanoate + H+ + Nicotinamide adenine dinucleotide - reduced | cytosol | 1.1.1.85 | ECs0077 | -
OMCDC: 2-Oxo-4-methyl-3-carboxypentanoate decarboxylation | 3-Carboxy-4-methyl-2-oxopentanoate + H+ => 4-Methyl-2-oxopentanoate + CO2 | cytosol | 1.1.1.85 | none (spontaneous) | -
IPPMIa: 3-isopropylmalate dehydratase | 3-Carboxy-2-hydroxy-4-methylpentanoate <=> 2-Isopropylmaleate + H2O | cytosol | 4.2.1.33 | ECs0075 and ECs0076 | -
THRD_L: L-threonine deaminase | L-Threonine => 2-Oxobutanoate + Ammonium | cytosol | 4.3.1.19 | ECs3997 or ECs4706 | -